Type: protein
Organism: Homo sapiens

Targets:
[this protein] up-regulates the quantity of 17beta-estradiol (small molecule) by chemical modification. PMID 8790407
[this protein] up-regulates the quantity of 4-hydroxy-17beta-estradiol (small molecule) by chemical modification. PMID 8790407

Regulator: CYP1B1
Identifier: Q16678
Protein name: Cytochrome P450 1B1